EC 2.7.1.202: protein-N(pi)-phosphohistidine--D-fructose phosphotransferase

Other names: fructose PTS permease
Class: Transferases (EC 2.-.-.-) > Transferring phosphorus-containing groups (EC 2.7.-.-) > Phosphotransferases with an alcohol group as acceptor (EC 2.7.1.-)
Reaction catalysed:
- D-fructose(out) + N(pros)-phospho-L-histidyl-[protein] = D-fructose 1-phosphate(in) + L-histidyl-[protein]
Rhea reactions: D-fructose(out) + N(pros)-phospho-L-histidyl-[protein] = D-fructose 1-phosphate(in) + L-histidyl-[protein] (RHEA:49252)
Comments:
- This enzyme is a component (known as enzyme II) of a phosphoenolpyruvate (PEP)-dependent, sugar transporting phosphotransferase system (PTS).
- The system, which is found only in prokaryotes, simultaneously transports its substrate from the periplasm or extracellular space into the cytoplasm and phosphorylates it.
- The phosphate donor, which is shared among the different systems, is usually a phospho-carrier protein of low molecular mass that has been phosphorylated by EC 2.7.3.9.
- The enzyme from the bacterium Escherichia coli is an exception, since it is phosphorylated directly by EC 2.7.3.9.
- The reaction involves a successive transfer of the phosphate group to several amino acids within the enzyme before the final transfer to the substrate.
- Formerly EC 2.7.1.69.
Cofactors recorded on its proteins: Mg(2+) (5)

Swiss-Prot proteins (25 in 12 organisms):
- Bacillus subtilis (strain 168): fruA (P71012), levE (P26380)
- Escherichia coli (strain K12): fryB (P69808), frwB (P69816), frwD (P32676), fruA (P20966), frvB (P32154), fryA (P77439), ptsA (P32670)
- Escherichia coli O157:H7: fryB (P69810), frwB (P69818), fryA (Q8XBQ8)
- Escherichia coli O6:H1 (strain CFT073 / ATCC 700928 / UPEC): fryB (P69809), frwB (P69817), fryA (Q8FFD8)
- Haemophilus influenzae (strain ATCC 51907 / DSM 11121 / KW20 / Rd): fruA (P44714)
- Haloferax volcanii (strain ATCC 29605 / DSM 3757 / JCM 8879 / NBRC 14742 / NCIMB 2012 / VKM B-1768 / DS2) (Halobacterium volcanii): ptfB (D4GYE1)
- Mycoplasmoides genitalium (strain ATCC 33530 / DSM 19775 / NCTC 10195 / G37) (Mycoplasma genitalium): fruA (P47308)
- Mycoplasmoides pneumoniae (strain ATCC 29342 / M129 / Subtype 1) (Mycoplasma pneumoniae): fruA (P75039)
- Rhodobacter capsulatus (Rhodopseudomonas capsulata): fruA (P23387)
- Shigella flexneri: fryB (Q821A9), frwB (P69819), fryA (Q83QP3)
- Vibrio cholerae serotype O1 (strain ATCC 39315 / El Tor Inaba N16961): fruA (Q9KM72)
- Xanthomonas campestris pv. campestris (strain ATCC 33913 / DSM 3586 / NCPPB 528 / LMG 568 / P 25): fruA (P23355)
